Regulated operon: csrA
Species: Bacillus subtilis 168
Database: DBTBS 4.1

Genes
Genes Synonyms Direction Genome position Function COG ID
csrA yviG - 3636046..3636270 COG1551T

Operon evidence: Genome analysis
Reference: Soldo B, et al. (1996), Genbank U56901

Promoters

No Data

Terminator

Terminator sequence Absolute position Position from stop codon Free energy [kcal/mol] Downstream of
CATTATCCTCACAAAAAAAGTGAGGATTTTTTTATTTTTGT
     >>>>>>>       <<<<<<<
3636043..3636063
-17..3
-12.4
csrA
